Pathway figure: Glucose metabolism in amyotrophic lateral sclerosis: it is bitter-sweet
Paper: Glucose metabolism in amyotrophic lateral sclerosis: it is bitter-sweet. Titaya Lerskiatiphanich, et al. Neural Regen Res. 2022 Sep;17(9):1975-1977. PMC8848616, F1

Caption: Proposed mechanisms for alterations in glucose metabolism and homeostasis in ALS.Upregulated processes in the pathway are indicated in blue and downregulated processes are indicated in red. (A) Glucose utilization is reduced in ALS by the changes in activities of glucose transporter and glycolytic enzymes, which ultimately results in reduced intermediate metabolites entering TCA cycle and ETC for ATP production. Changes in enzymatic activity involved in the degradative pathway of glycogen (glycogenolysis) and increased production of glycogen (glycogenesis) contribute to the overaccumulation of glycogen in ALS. Deficits in glucose utilization also drive the cell to preferentially use FAO by increasing activities of fatty acid transporter and lipogenic enzymes. Adapted from “Warburg Effect”, by BioRender.com (2021). Retrieved from https://app.biorender.com/biorender-templates. (B) Systemic impairments of glucose homeostasis in ALS are caused by changes in the actions of both insulin and glucagon. Reduction in insulin levels and sensitivity induced by the loss of beta cell mass could potentially promote glucose clearance through an insulin-independent mechanism of action. In addition to glucagon resistance and impairment in the glucagon signaling pathway, decreased levels of insulin could also downregulate paracrine inhibitory effects on glucagon secretion from the alpha cell, leading to increased circulating glucagon levels. Created with BioRender.com. Acetyl-CoA: Acetyl coenzyme A; ALS: amyotrophoic lateral sclerosis; ATP: adenosine triphosphate; ETC: electron transport chain; FADH2: 1,5-dihydroflavin adenine dinucleotide; FAO: fatty acid oxidation; Fatty-acyl CoA: fatty-acyl coenzyme A; Glucose-1P: glucose-1-phosphate; Glucose-6P: glucose-6-phosphate; GLUT: glucose transporter; NADH: 1,4-dihydronicotinamide adenine dinucleotide; PI3K/Akt: phosphatidylinositol 3-kinase/protein kinase B; PKA: protein kinase A; TCA: tricarboxylic acid.
